Left side:
- N-terminal N(alpha)-acetyl-L-methionyl-L-glutamyl-[protein]: GENERIC:12697; reactive part N-terminal N(alpha)-acetyl-L-methionyl-L-glutamate residue (CHEBI:133360)
- H2O [water]: CHEBI:15377; formula H2O, charge 0; SMILES O
Right side:
- N-terminal L-glutamyl-[protein]: GENERIC:12668; reactive part L-glutamyl group (CHEBI:64721)
- N-acetyl-L-methionine [N-acetyl-L-methionine(1−)]: CHEBI:71670; formula C7H12NO3S, charge -1; SMILES CSCC[C@H](NC(C)=O)C(=O)[O-]
Reaction SMILES (left to right): *C(=O)[C@H](CCC(=O)[O-])NC(=O)[C@H](CCSC)NC(C)=O.[H]O[H]>>*C(=O)[C@@H]([NH3+])CCC(=O)[O-].CSCC[C@H](NC(C)=O)C(=O)[O-]
Status: approved, chemically balanced.

Enzymes curated in Swiss-Prot (5 proteins, 5 organisms):
- Homo sapiens (Human): ACTMAP, Actin maturation protease (Q5BKX5; physiological direction left-to-right; experimental; PMID:36173861)
- Mus musculus (Mouse): Actmap, Actin maturation protease (J3QPC3; physiological direction left-to-right; experimental; PMID:36173861)
- Bos taurus (Bovine): ACTMAP, Actin maturation protease (A6QQD2; physiological direction left-to-right; by similarity)
- Danio rerio (Zebrafish) (Brachydanio rerio): actmap, Actin maturation protease (B0V3H4; physiological direction left-to-right; by similarity)
- Xenopus tropicalis (Western clawed frog) (Silurana tropicalis): actmap, Actin maturation protease (B0BM95; physiological direction left-to-right; by similarity)

Literature: PMID:36173861

These participants make up RHEA:74575: N-terminal N(alpha)-acetyl-L-methionyl-L-glutamyl-[protein] + H2O = N-terminal L-glutamyl-[protein] + N-acetyl-L-methionine
